One subsystem of Haiman2020 - Full Kinase Regulatory Model of Erythrocyte Glycolysis (BioModels MODEL2012150001), a genome-scale metabolic model of an unnamed organism: 8 reactions.

1. hex1-adp binding
   HEX1 + ADP <-> HEX1-adp complex  (cytosol)

2. hex1-g6p binding
   D-Glucose 6-phosphate + HEX1 <-> HEX1-g6p complex  (cytosol)

3. hex1-glc__D binding
   D-Glucose + HEX1 <-> HEX1-glc__D complex  (cytosol)

4. hex1_G-_23dpg binding
   2,3-Disphospho-D-glycerate + HEX1-glc__D complex <-> HEX1-glc__D-_23dpg complex  (cytosol)

5. hex1_G-atp binding
   ATP + HEX1-glc__D complex <-> HEX1-glc__D-atp complex  (cytosol)

6. hex1_A-glc__D binding
   D-Glucose + HEX1-atp complex <-> HEX1-glc__D-atp complex  (cytosol)

7. hex1_AG catalyzation
   HEX1-glc__D-atp complex <-> ADP + D-Glucose 6-phosphate + H+ + HEX1  (cytosol)

8. hex1-atp binding
   ATP + HEX1 <-> HEX1-atp complex  (cytosol)

Subsystem: HEX1 enzyme module reactions